Target: FIGNL1
Organism: Homo sapiens
Identifier: Q6PIW4
Protein name: Fidgetin-like protein 1

Regulation collected from pathway and interaction resources:
ATM (Serine-protein kinase ATM) acts on FIGNL1 [SPIKE; PMID 17525332]

Intercellular roles and location: intracellular